# Intracellular trafficking, secretion, and vesicular transport

Organism: Bacteria and Archaea
Source: COG database 2024

Orthologous groups:
- SecY: Preprotein translocase subunit SecY (COG0201)
- SecF: Preprotein translocase subunit SecF (COG0341)
- SecD: Preprotein translocase subunit SecD (COG0342)
- Srp: Signal recognition particle GTPase Srp/Ffh (COG0541)
- FtsY: Signal recognition particle GTPase FtsY (COG0552)
- SecA: Preprotein translocase subunit SecA (COG0653)
- ComEC: DNA uptake channel protein ComEC, N-terminal domain (COG0658)
- LepB: Signal peptidase I (COG0681)
- SecE: Preprotein translocase subunit SecE (COG0690)
- TatC: Twin-arginine protein secretion pathway component TatC (COG0805)
- TolQ: Biopolymer transport protein ExbB/TolQ (COG0811)
- TolB: Periplasmic component TolB of the Tol biopolymer transport system (COG0823)
- ExbD: Biopolymer transport protein ExbD (COG0848)
- Csl4: Exosome complex RNA-binding protein Csl4, contains S1 and Zn-ribbon domains (COG1096)
- Rrp4: Exosome complex RNA-binding protein Rrp4, contains S1 and KH domains (COG1097)
- EccA: AAA family ATPase, includes type VII secretion system ATPase EccA (COG1223)
- YqfA: Progestin and AdipoQ receptors (PAQRs) homolog, hemolysin III family (COG1272)
- SecG: Protein translocase subunit SecG (COG1314)
- Exosome subunit, RNA binding protein with dsRBD fold (COG1325)
- DotG: Type IVB secretion/DNA transfer system protein DotG/IcmE, contains pentapeptide repeats (COG1357)
- SEC65: Signal recognition particle subunit SEC65 (COG1400)
- TatA: Twin-arginine protein secretion pathway components TatA, TatB, TatE (COG1826)
- PilT: Predicted ATPase, PilT family, contains N-terminal PIN domain (COG1855)
- YajC: Protein translocase subunit YajC (COG1862)
- SecB: Preprotein translocase subunit SecB (COG1952)
- Rrp42: Exosome complex RNA-binding protein Rrp42, RNase PH superfamily (COG2123)
- Srp102: Signal recognition particle receptor subunit beta, a GTPase (COG2229)
- YlqH: Type III secretion system substrate exporter, FlhB-like (COG2257)
- ComEC: DNA uptake channel protein ComEC C-terminal domain, metallo-beta-lactamase superfamily (COG2333)
- Sss1: Preprotein translocase subunit Sss1 (COG2443)
- FhaC: Two-partner (type Vb) secretion system  protein, HlyB/FhaC/ShlB/HecB family (COG2831)
- TamB: Autotransporter translocation and assembly protein TamB (COG2911)
- VirB10: Type IV secretion/DNA transfer system protein VirB10/TraF (COG2948)
- CcmD: Heme exporter protein D (COG3114)
- SctG: Type III secretion system pilotin YscW/InvH/MxiM, SctG/YbaY family (COG3126)
- PulM: Type II secretory pathway, component PulM (COG3149)
- PulK: Type II secretory pathway, component PulK (COG3156)
- TssD: Type VI secretion system tube protein TssD/Hcp (COG3157)
- FhaB: Large exoprotein involved in heme utilization or adhesion (COG3210)
- ExeA: Type II secretory pathway ATPase component GspA/ExeA/MshM (COG3267)
- C39G: Predicted double-glycine leader peptidase, C39-like (CLD) domain (COG3271)
- PulL: Type II secretory pathway, component PulL (COG3297)
- VirB4: Type IV secretion system ATPase VirB4 (COG3451)
- TssL: Type VI secretion system membrane component TssL/VasF/DotU (COG3455)
- Fha1: Type VI secretion system component, contains N-terminal FHA domain (COG3456)
- VgrG: Type VI secretion system spike component VgrG,  (COG3501)
- VirB9: Type IV secretion/DNA transfer system protein VirB9/TraO/TrbG/CagX (COG3504)
- VirD4: Type IV secretion/DNA transfer system ATPase VirD4/TraG/TraD (COG3505)
- TssA: Type VI secretion system cap component TssA/VasJ/EvfE, contains ImpA_N domain (COG3515)
- TssB: Type VI secretion system sheath component TssB/VipA/Hcp2 (COG3516)
- TssC: Type VI secretion system sheath component TssC, TssC/VipB/EvpB/ImpC family (COG3517)
- TssE: Type VI secretion system baseplate component TssE (COG3518)
- TssF: Type VI secretion system baseplate component TssF/VasA (COG3519)
- TssG: Type VI secretion system baseplate component TssG (COG3520)
- TssJ: Type VI secretion system outer membrane lipoprotein TssJ/VasD/EvfM/SciN (COG3521)
- TssK: Type VI secretion system baseplate component TssK/ImpJ/VasE (COG3522)
- TssM: Type VI secretion system membrane component TssM/ImcF/VasK (COG3523)
- NodJ: Putative exporter of oligosaccharides and polyketide antibiotics DrrB/NodJ, ABC-2 family (COG3559)
- TrbF: Type IV secretion/DNA transfer system protein TrbF, VirB8/TrbF family (COG3701)
- VirB3: Type IV secretion system core protein VirB3 (COG3702)
- VirB6: Type IV secretion/DNA transfer system core protein VirB6, VirB6//TrbL family (COG3704)
- VirB8: Type IV secretion/DNA transfer system core protein VirB8 (COG3736)
- VirB2: Type IV secretion/DNA transfer system pilin VirB2/TrbC (COG3838)
- VirD2: Type IV secretion/DNA transfer system DNA endonuclease (relaxase) VirD2 (COG3843)
- TrbL: Type IV secretion/DNA transfer system protein TrbL, VirB6//TrbL family (COG3846)
- ZliS: Type X secretion system component, combines lysozyme-like N-acetylmuramidase GH108 and peptidoglycan hydrolase domains (COG3926)
- VirJ: Type IV secretion/DNA transfer system protein VirJ (COG3946)
- SBH1: Preprotein translocase subunit SecG (Sec61beta) (COG4023)
- Exosortase/Archaeosortase (COG4083)
- PAAR: Type VI secretion system tip component, contains N-terminal Pro-Ala-Ala-Arg (PAAR) domain (COG4104)
- TagJ: Type VI secretion system component TagJ/ImpE (COG4455)
- EcsB: Predicted ABC-type exoprotein transport system, permease component (COG4473)
- YukC: ESX protein secretion system component YukC (COG4499)
- ArpD: ABC-type protease/lipase transport system, ATPase and permease components (COG4618)
- SctJ: Type III secretion system inner ring protein YscJ/PrgK/MxiJ/HrcJ, SctJ family (COG4669)
- MMP0360: Membrane-anchored component of a predicted archaeal secretion system, DUF1616 family (COG4743)
- SctV: Type III secretion system gate protein YscV/InvA/EscV/HrcV, SctV family (COG4789)
- SctR: Type III secretion system protein YscR/SpaP/EscR/HrcR, SctR family (COG4790)
- SctT: Type III secretion system protein YscT/SpaR/EscT/HrcT, SctT family (COG4791)
- SctU: Type III secretion system protein YscU/SpaS/EscU/HrcU, SctU family (COG4792)
- SctS: Type III secretion system protein YscS/SpaQ/EscS/HrcS, SctS family (COG4794)
- PulJ/XcpW: Type II secretion system protein PulJ/XcpW (COG4795)
- HofQ: Type II secretion system/DNA uptake membrane channel ComE/HofQ (COG4796)
- YopM: Type III secretion system effector YopM, contains leucine-rich repeats (COG4886)
- TraF: Type IV secretion/DNA transfer system protease TraF (COG4959)
- SEC24: Vesicle coat complex COPII, subunit SEC24/SFB2/SFB3 (COG5028)
- CVT17: Putative lipase ATG15 (essential for vacuolar disintegration of autophagic bodies) (COG5153)
- TrbD: Type IV secretion/DNA transfer system protein TrbD, VirB3/TrbD family (COG5268)
- Hia: Type Vc autotransporter adhesin, Ata/Hia family (COG5295)
- SEC63: Preprotein translocase subunit Sec63 (COG5407)
- YukD: ESX protein secretion system component YukD (COG5417)
- Cytolysin, a secreted calcineurin-like phosphatase (COG5555)
- EstA: Secreted esterase EstA, contains T5SS autotransporter beta-barrel domain (COG5571)
- SctE: Type III secretion system needle tip translocon YopB/SipB/EspD/SseC/AopB, SctE family (COG5613)
- GspN: Type II secretion system protein GspN/PulN (COG6001)
- GspS: Type II secretion system pilotin GspS/PulS/OutS/YacC (COG6002)
- EpsS: Type II secretion system pilotin AspS/EpsS (COG6003)
- PilJ: PilJ domain of type IV pilus chemoreceptor PilJ (COG6004)
- PilY2: Type IV pilus minor pilin PilY2 (COG6005)
- PilX2: Type IV pilus minor pilin PilX2 (COG6006)
- SctA: Type III secretion system needle tip protein LcrV/PcrV/SipD/EscA, SctA family (COG6009)
- SctB: Type III secretion system  needle tip translocon YopD/SipC/EspA, SctB family (COG6010)
- SctD: Type III secretion system inner ring protein YscD/PrgH/EscD/HrpQ, SctD family (COG6011)
- SctF: Type III secretion system needle protein YscF/PrgI/MxiH/EscF/SsaG, SctF family (COG6012)
- SctI: Type III secretion system inner rod protein YscI/LcrO/PrgJ/MxiI/HrpB, SctI family (COG6013)
- SctK: Type III secretion system protein YscK/OrgA/HrpD, SctK family (COG6014)
- SctO: Type III secretion system central stalk protein YscO/InvI, SctO family (COG6015)
- SctP: Type III secretion system needle length ruler YscP/SsaP/HrpP, SctP family (COG6016)
- SctW: Type III secretion system gate keeper YopN/LcrE/InvE/HrpJ, SctW family (COG6017)
- YscG: Type III secretion system needle cochaperone protein YscG (COG6018)
- YscE: Type III secretion system needle pore protein YscE/SsaE/EscE (COG6019)
- YscB: Type III secretion system pore protein YscB, YscB/CesT family (COG6020)
- LcrH: Type III secretion system chaperone LcrH/SycD/CesD/SicA/SscA/SscB, contains TPR repeats (COG6021)
- YscX: Type III secretion system regulator YscX (COG6022)
- SycN: Type III secretion system chaperone SycN (COG6023)
- TyeA: Type III secretion system gate regulator TyeA, interacts with or fused to YopN/HrpJ/SctW (COG6024)
- YopE: Type III secretion system effector, GTPase-activating protein YopE/SptP (COG6025)
- YopP: Type III secretion system effector YopJ/YopP, protein Ser/Thr-acetyltransferase (COG6026)
- YopR: Type III secretion system effector YscH/YopR (COG6028)
- YopT: Type III secretion system effector YopT, cysteine protease C58 family (COG6029)
- LcrQ: Type III secretion system effector LcrQ/YscM1/YscM2 (COG6030)
- VirB1: Type IV secretion system lytic transglycosylase VirB1 (COG6031)
- VirB5: Type IV secretion system pilus tip protein VirB5 (COG6032)
- VirB7: Type IV secretion system outer membrane lipoprotein VirB7/TraN (COG6033)
- DotC: Type IVB secretion/DNA transfer system protein DotC/TraI (COG6034)
- DotD: Type IVB secretion/DNA transfer system protein DotD (COG6035)
- DotE: Type IVB secretion/DNA transfer system protein DotE/IcmC (COG6036)
- DotF: Type IVB secretion/DNA transfer system protein DotF/IcmG (COG6037)
- DotH: Type IVB secretion/DNA transfer system protein DotH/IcmK, contains pentapeptide repeats (COG6038)
- DotN: Type IVB secretion/DNA transfer system protein DotN/IcmJ (COG6039)
- TagO: Type VI secretion system-associated protein TagO/VasI/EvfG (COG6040)
- VasL: Type VI secretion system-associated protein VasL/EvfB (COG6041)
- Tsi6: TSS6-secreted immunity protein Tsi6 of the Tse6-Tsi6 toxin-antitoxin module,  (COG6042)
- Tse6: TSS6-secreted toxin Tse6 of the Tse6-Tsi6 toxin-antitoxin module, membrane-bound NAD(P) hydrolase, contains N-terminal PAAR domain (COG6043)
- Tae4: Type VI secretion system amidase effector protein Tae4 (COG6044)
- Tai4: Type VI secretion system amidase immunity protein Tai4 (COG6045)
- TsiV: Type VI secretion system immunity protein TsiV (COG6046)
- TssN: Type VI secretion system transmembrane protein TssN (COG6047)
- TssO: Type VI secretion system transmembrane protein TssO (COG6048)
- EccB: ESX-1 (type VII) secretion system protein EccB (COG6049)
- EccE: ESX-1 (type VII) secretion system protein EccE (COG6050)
- EssA: ESX-1 (type VII) secretion system protein EssA/YueC (COG6051)
- EspE: ESX-1 (type VII) secretion-associated protein EspE (COG6052)
- EspF: ESX-1 (type VII) secretion-associated protein EspF (COG6053)
- EspG: ESX-1 (type VII) secretion-associated protein EspG (COG6054)
- EspH: ESX-1 (type VII) secretion-associated protein EspD/EspH (COG6055)
- EspJ: ESX-1 (type VII) secretion-associated protein EspJ (COG6056)
- EspK: ESX-1 (type VII) secretion-associated protein EccK/EspK (COG6057)
- CsgA: Curli fimbriae curlin subunit, CsgA/CsgB family (COG6058)
- CsgC: Type VIII secretion (curli biogenesis) periplasmic factor CsgC (COG6059)
- CsgE: Type VIII secretion (curli biogenesis) periplasmic component CsgE (COG6060)
- CsgF: Type VIII secretion (curli biogenesis) assembly factor CsgF (COG6061)
- EccC: ESX-1 (type VII) secretion system protein EccC (COG6062)
- PorP: Outer membrane porin, includes type IX secretion system component PorP/SprF (COG6067)
- PorQ: Type IX secretion system outer membrane component PorQ (COG6068)
- PorT/SprT: Type IX secretion system outer membrane porin PorT/SprT, contains beta-barrel domain (COG6069)
- PorU: Type IX secretion system sortase component PorU (COG6070)
- PorV: Type IX secretion system outer membrane component PorV/LptO (COG6071)
- PorW/SprE: Type IX secretion system component PorW/SprE, contains TPR repeats (COG6072)
- SprA: Type IX secretion system outer membrane translocon component Sov/SprA (COG6073)
- Plug: Type IX secretion system periplasmic plug component (COG6074)
- SprB: Cell surface protein, contains SprB repeat of type IX secretion system (COG6075)
- ChiW: Type X secretion system holin-like component ChiW (COG6077)
- ChiX: Peptidoglycan hydrolase, includes type X secretion system  component ChiX (COG6078)
- ChiY: Type X secretion system inner membrane spanin ChiY, DUF2570 family (COG6079)
- ChiZ: Type X secretion system outer membrane spanin ChiZ, Rz/Rz1 lysis system gene LysC (COG6080)
- LydA: LydA family holin, phage or type X secretion system component (COG6081)
- CTD-A: Type IX system secreted protein, contains C-terminal sorting domain type A (COG6083)
- CTD-B: Type IX system secreted protein, contains C-terminal sorting domain type B  (COG6085)
- CTD-C: Type IX system secreted protein, contains C-terminal sorting domain type C (COG6086)
- MMP0364: Membrane-anchored component of a predicted archaeal secretion system,  contains flavodoxin-like domain, DUF4350 family  (COG6088)
- CedA: Crenarchaeal DNA import system 6TM protein CedA (COG6091)
- CedA1: Crenarchaeal DNA import system 2TM protein CedA1 (COG6092)
- ESCRT system component, contains wHTH domain (COG6101)
- ESCRT system component, contains coiled coil domain (COG6102)
- ESCRT system component, contains inactivated Cas2 and TBD (DUF3568) domains (COG6103)
- ESCRT system component, contains FHA domain fused to CdvA-like domain (COG6104)
- ESCRT system component, SPTH family (COG6105)
